Reaction: (9Z)-octadecenoate + 1,2-Diacyl-sn-glycerol (1-octadecanoyl,2-(9Z)-octadecenoyl, 18:0/18:1(9Z)) = Triacylglycerol (18:0/18:1(9Z)/18:1(11Z)) + H2O
Not balanced or not checked.

The same reaction in each source database:
- BiGG: H+ + Octadecenoate (n-C18:1) + 1,2-Diacyl-sn-glycerol (1-octadecanoyl,2-(9Z)-octadecenoyl, 18:0/18:1(9Z)) = H2O H2O + Triacylglycerol (18:0/18:1(9Z)/18:1(11Z))

Names: Triacylglycerol acylhydrolase (18:0/18:1(9Z)/18:1(11Z))

Source identifiers: BiGG TAGAH1801819Z18111Z
MetaNetX MNXR104679
